TNFAIP8 (Homo sapiens): relations recorded in Comparative Toxicogenomics Database
Gene-to-gene relations here were derived automatically, often by joining two papers through a shared chemical. They need not mean that one gene acts on the other.

TNFAIP8 has its expression controlled by INS [PMID 28628672].
TNFAIP8 is affected by (-)-epigallocatechin 3-gallate [PMID 22079256]; 17beta-estradiol [PMID 20660070, 23019147]; 17beta-hydroxy-5alpha-androstan-3-one [PMID 29581250]; 2,3-dimethoxynaphthalene-1,4-dione [PMID 17547211]; 3-isobutyl-1-methyl-7H-xanthine [PMID 28628672]; Arsenic [PMID 25304211]; Arsenic Trioxide [PMID 17547211]; CGP 52608 [PMID 28238834]; Mercury [PMID 17547211]; N,N,N',N'-tetrakis(2-pyridylmethyl)ethylenediamine [PMID 12756304]; N-nitrosodimethylamine [PMID 17547211, 25380136]; S-(1,2-dichlorovinyl)-L-cysteine [PMID 35811015]; acrolein [PMID 32699268]; aflatoxin B1 [PMID 20106945, 27153756]; all-trans-retinoic acid [PMID 21934132]; alpha-pinene [PMID 32699268]; aristolochic acid A [PMID 33212167]; benzo[a]pyrene [PMID 20106945, 21632981, 22228805, 27901495, 32234424]; benzo[a]pyrene diol epoxide I [PMID 19150397]; bis(2-ethylhexyl) phthalate [PMID 31163220]; bisphenol A [PMID 28628672, 31601247, 34186270]; bisphenol F [PMID 28628672, 34186270]; butanal [PMID 26079696]; cadmium atom [PMID 23369406, 36602393]; calcitriol [PMID 16002434].
TNFAIP8 is affected by chromium(6+) [PMID 30690063]; cisplatin [PMID 21151649, 25596134, 27392435]; clodronic acid [PMID 25596134]; crocidolite asbestos [PMID 24160326, 25757056]; cyclosporin A [PMID 20106945, 25562108, 27989131]; dexamethasone [PMID 25047013, 28628672]; dicrotophos [PMID 28302478]; dioxygen [PMID 24205000, 25596134]; fulvestrant [PMID 31601247]; genistein [PMID 15378649]; hydralazine [PMID 17183730]; hydrogen peroxide [PMID 18951874]; ibuprofen [PMID 25596134]; ifosfamide [PMID 25596134]; indometacin [PMID 28628672]; ivermectin [PMID 32959892]; lipopolysaccharide [PMID 35811015]; methotrexate [PMID 17400583]; motexafin gadolinium [PMID 16357179]; nickel dichloride [PMID 17312168, 17547211]; ozone [PMID 32699268]; potassium chromate [PMID 22079256, 22714537]; progesterone [PMID 20660070]; quercetin [PMID 21632981]; sunitinib [PMID 31533062].
TNFAIP8 is affected by theophylline [PMID 18951874]; trichostatin A [PMID 28542535]; tris(2-butoxyethyl) phosphate [PMID 29024780]; urethane [PMID 28818685]; valproic acid [PMID 17183730, 19101580, 23179753, 25979313]; volatile organic compound [PMID 32699268]; zinc acetate [PMID 16357179]; zoledronic acid [PMID 24714768, 25596134].
TNFAIP8 is in a complex with RORA.